Increased, DNA damage and mutation leads to Increase, Cell Proliferation
Key event relationship 1966, AOP-Wiki
Upstream event: Increased, DNA damage and mutation
Downstream event: Increase, Cell Proliferation

Part of:
- Frustrated phagocytosis-induced lung cancer (AOP 303)
- Interaction with lung resident cell membrane components leads to lung cancer (AOP 451)